Compound: Etiocholan-3alpha-ol-17-one 3-glucuronide
KEGG compound C11136

Properties:
- Formula: C25H38O8
- Exact mass: 466.2567
- Mol weight: 466.56

Reactions:
- Etiocholanolone + UDP-glucuronate <=> Etiocholan-3alpha-ol-17-one 3-glucuronide + UDP (R04352, EC 2.4.1.17)

Pathways:
- Steroid hormone biosynthesis (map00140)

Classification:
- Lipids > ST  Sterol lipids > ST05 Steroid conjugates > ST0501 Glucuronides

Cross-references:
- CAS: 3602-09-3
- PubChem: 13318
- ChEBI: 37451
- LIPIDMAPS: LMST05010014
- NIKKAJI: J1.437.459K
